Equation: chlorophyll a + H2O = phytol + chlorophyllide a + H(+)
Left side:
- chlorophyll a [chlorophyll a(1−)]: CHEBI:58416; formula C55H71MgN4O5, charge -1; SMILES C=Cc1c(C)c2n3c1C=C1C(C)=C(CC)C4=[N+]1[Mg-2]31n3c(c(C)c5c3=C(C3=[N+]1C(=C2)[C@@H](C)[C@@H]3CCC(=O)OC/C=C(\C)CCC[C@H](C)CCC[C@H](C)CCCC(C)C)[C-](C(=O)OC)C5=O)=C4
- H2O [water]: CHEBI:15377; formula H2O, charge 0; SMILES O
Right side:
- phytol: CHEBI:17327; formula C20H40O, charge 0; SMILES C/C(=C\CO)CCC[C@H](C)CCC[C@H](C)CCCC(C)C
- chlorophyllide a [chlorophyllide a(2−)]: CHEBI:83348; formula C35H32MgN4O5, charge -2; SMILES C=Cc1c(C)c2n3c1=CC1=[N+]4C(=Cc5c(C)c6c7n5[Mg-2]34[N+]3=C(C=2)[C@@H](C)[C@H](CCC(=O)[O-])C3=C7[C-](C(=O)OC)C6=O)C(CC)=C1C
- H(+) [hydron]: CHEBI:15378; formula H, charge 1; SMILES [H+]
Reaction SMILES (left to right): C=CC1=C2/C=C3/C(C)=C(CC)C4=[N+]3[Mg-2]35N2C(=C1C)/C=C1/[C@@H](C)[C@H](CCC(=O)OC/C=C(\C)CCC[C@H](C)CCC[C@H](C)CCCC(C)C)C(=[N+]13)C1=C2/C(=C(C)\C(=C\4)N25)C(=O)[C-]1C(=O)OC.[H]O[H]>>C/C(=C\CO)CCC[C@H](C)CCC[C@H](C)CCCC(C)C.C=CC1=C(C)/C2=C/C3=[N+]4C(=C5C6=C(C(=O)[C-]5C(=O)OC)/C(C)=C5/C=C7/C(CC)=C(C)C8=[N+]7[Mg-2]4(N65)N2/C1=C\8)[C@@H](CCC(=O)[O-])[C@@H]3C.[H+]
Status: approved, chemically balanced.
Specific form of: a chlorophyll + H2O = a chlorophyllide + phytol + H(+) (RHEA:19605)

Enzymes curated in Swiss-Prot (3 proteins, 2 organisms):
- Arabidopsis thaliana (Mouse-ear cress): CLH1 (O22527; physiological direction left-to-right; experimental; PMID:10611389); CLH2 (Q9M7I7; physiological direction left-to-right; experimental; PMID:10611389)
- Chenopodium album (Fat hen): CACLH (Q9LE89; physiological direction left-to-right; experimental; PMID:10611389)

Literature: PMID:16669755, PMID:10611389, PMID:16610227

Enzyme classification: EC 3.1.1.14, chlorophyllase
Gene Ontology function: GO:0047746 chlorophyllase activity
Cross-references: MetaCyc RXN-7738; KEGG R05618
Rhea entry RHEA:38011.
